MNXR165323: reaction in the MetaNetX namespace

Reaction: UDP (MNXM1102128) + H(+) (MNXM1) + guaiacol O-beta-D-xylopyranosyl-(1->6)-O-beta-D-glucopyranoside (MNXM526132) = UDP-alpha-D-xylose (MNXM1363954) + guaiacol O-beta-D-glucopyranoside (MNXM819312)
Mass and charge balanced.
Compounds:
- UDP (MNXM1102128; chebi:58223), C9H11N2O12P2, charge -3, SMILES O=C1C=CN([C@@H]2O[C@H](COP(=O)([O-])OP(=O)([O-])[O-])[C@@H](O)[C@H]2O)C(=O)N1
- H(+) (MNXM1; mnx:PROTON), H, charge 1, SMILES [H+]
- guaiacol O-beta-D-xylopyranosyl-(1->6)-O-beta-D-glucopyranoside (MNXM526132; metacycM:CPD-19216), C18H26O11, charge 0, SMILES COC1=C(O[C@@H]2O[C@H](CO[C@@H]3OC[C@@H](O)[C@H](O)[C@H]3O)[C@@H](O)[C@H](O)[C@H]2O)C=CC=C1
- UDP-alpha-D-xylose (MNXM1363954; chebi:57632), C14H20N2O16P2, charge -2, SMILES O=C1C=CN([C@@H]2O[C@H](COP(=O)([O-])OP(=O)([O-])O[C@H]3OC[C@@H](O)[C@H](O)[C@H]3O)[C@@H](O)[C@H]2O)C(=O)N1
- guaiacol O-beta-D-glucopyranoside (MNXM819312; metacycM:CPD-21950), C13H18O7, charge 0, SMILES COC1=C(O[C@@H]2O[C@H](CO)[C@@H](O)[C@H](O)[C@H]2O)C=CC=C1
EC numbers: 2.4.1

The same reaction in each source database:
- MetaCyc RXN18C3-57: UDP-alpha-D-xylose + guaiacol O-beta-D-glucopyranoside => guaiacol O-beta-D-xylopyranosyl-(1->6)-O-beta-D-glucopyranoside + UDP + H+
